Reaction: 3-oxo-24-ethyl-cholest-4,24-dien-26-oyl-CoA (MNXM10080) + a reduced two electron carrier (MNXM36) = 3-oxo-24-ethyl-cholest-4-en-26-oyl-CoA (MNXM10082) + Acceptor (MNXM8975)
Not balanced or not checked.

The same reaction in each source database:
- MetaCyc: 3-oxo-24-ethyl-cholest-4-en-26-oyl-CoA + an oxidized electron carrier => 3-oxo-24-ethyl-cholest-4,24-dien-26-oyl-CoA + a reduced two electron carrier
- ModelSEED: Acceptor + 3-oxo-24-ethyl-cholest-4-en-26-oyl-CoA = 3-oxo-24-ethyl-cholest-4,24-dien-26-oyl-CoA + Donor-H2

Names: 3-oxo-24-ethyl-cholest-4-en-26-oyl-CoA dehydrogenase; RXN-12784.c
EC numbers: 1.3.99; 1.3.99.-
Source identifiers: MetaCyc RXN-12784, ModelSEED rxn23179
MetaNetX MNXR117749
